Caption: Events linking iron dysregulation, alpha‐synuclein, oxidative stress, and ferroptosis to dopaminergic neurodegeneration. Iron dyshomeostasis: Divalent metal transporter 1 (DMT1) expression is upregulated in the ventral mesencephalon of 1‐methyl‐4‐phenyl‐1,2,3,6‐tetrahydropyridine (MPTP)‐intoxicated mice and in the substantia nigra of Parkinson's disease (PD) patients (event 1). Likewise, transferrin receptor 2 (TfR2) expression increases in the substantia nigra after exposure to MPTP and the pyrethroid bifenthrin (event 2). Ferroportin 1 (FPN1) is downregulated in the PD brain. Wistar rats treated with atrazine produced midbrain iron (Fe) accumulation and dopaminergic neurotoxicity that paralleled decreased ferroportin expression (event 3). Lipid peroxidation: In 6‐hydroxydopamine (6‐OHDA) models (both in vitro and in vivo), dopaminergic cell death coincides with marked downregulation of GPx4 and increased lipid peroxidation (event 4). Glutathione (GSH) is depleted across many PD experimental models (event 5); this loss is consistently linked to elevated lipid peroxidation. Postmortem PD brain tissue shows increased malondialdehyde (MDA), and cerebrospinal fluid from PD patients contains elevated 4‐hydroxy‐2‐nonenal (4‐HNE) (event 6). α‐synuclein: In PD, α‐synuclein (α‐syn) aggregates into toxic oligomers that disrupt cellular homeostasis, leading to neuronal death (event 7). Aggregated α‐syn and iron are both found to be present in Lewy bodies, a pathological hallmark of PD (event 8). Iron (in both Fe2+ and Fe3+ states) potently triggers α‐syn aggregation by inducing conformational changes in the protein (event 9). The 5′UTR of α‐syn mRNA contains an iron response element (IRE), allowing for translational upregulation of α‐syn in response to high iron levels (event 10). α‐Syn can colocalize with transferrin receptor‐1 (TfR1) to facilitate iron uptake (event 11) and has been proposed to possess ferrireductase activity, potentially converting Fe3+ to the more redox‐active Fe2+ (event 12). Convergence: iron, lipids, and α‐synuclein form a pathogenic loop. Increased labile iron promotes the Fenton reaction (event 13), generating reactive oxygen species (ROS) that drive lipid peroxidation, the biochemical execution pathway of ferroptosis. α‐syn binds to fatty acids and forms soluble oligomers in the presence of polyunsaturated fatty acids (PUFAs) (event 14). α‐syn oligomers incorporate into membranes, induce lipid peroxidation, and trigger aberrant calcium (Ca2+) influx and cell death (event 15). The processes create a pathological vicious cycle between α‐syn, iron, and PUFAs, wherein α‐syn aggregation drives iron dysregulation and lipid peroxidation, thereby promoting further aggregation and neuronal death (event 16). Compounds such as ferrostatin‐1 (Fer‐1), iron chelators, and liproxstatin‐1 (Lip‐1) can mitigate α‐syn aggregation, protect mitochondria, and prevent cell death across multiple models (event 17). Events 1–17 are indicated as orange triangles. References for the aforementioned events are present in the main text. Fe2+, ferrous iron; Fe3+, ferric iron; H2O2, hydrogen peroxide; LOH, lipid alcohols; LOOH, lipid hydroperoxides; PL‐PUFA, phospholipids containing polyunsaturated fatty acyl tails
Paper: When Pathways Converge: Iron, Lipid Peroxidation, and α‐Synuclein in Ferroptosis‐Driven Dopaminergic Neurodegeneration. Carmem L. Sperlich, et al. J Neurochem. 2026 Apr 13;170(4). PMC13071552, F3
Pathway figure: Events linking iron dysregulation, alpha‐synuclein, oxidative stress, and ferroptosis to dopaminergic neurodegeneration
